Automatic matches of the figure's words to Homo sapiens gene names (unchecked): RAB11A, RAB8A, RAB25

Caption: Model of the Disgorgin pathway. (A) The signalling pathway of Drainin and Disgorgin to regulate the CV. (B) CV development in Dictyostelium cells. For detailed description, see text.
Paper: Regulation of contractile vacuole formation and activity in Dictyostelium. Fei Du, et al. EMBO J. 2008 Aug 6;27(15):2064-2076. PMC2516880, F7
Pathway figure: Model of the Disgorgin pathway
